MNXR165293: sucrose 4-decanoyltransferase

Reaction: decanoyl-CoA + sucrose = beta-D-Fructofuranosyl 4-O-decanoyl-alpha-D-glucopyranoside + CoA
Mass and charge balanced.
Compounds:
- decanoyl-CoA (MNXM1092836; chebi:61430), C31H50N7O17P3S, charge -4, SMILES CCCCCCCCCC(=O)SCCNC(=O)CCNC(=O)[C@H](O)C(C)(C)COP(=O)([O-])OP(=O)([O-])OC[C@H]1O[C@@H](N2C=NC3=C2N=CN=C3N)[C@H](O)[C@@H]1OP(=O)([O-])[O-]
- sucrose (MNXM1104180; chebi:17992), C12H22O11, charge 0, SMILES OC[C@H]1O[C@@](CO)(O[C@H]2O[C@H](CO)[C@@H](O)[C@H](O)[C@H]2O)[C@@H](O)[C@@H]1O
- beta-D-Fructofuranosyl 4-O-decanoyl-alpha-D-glucopyranoside (MNXM683061; chebi:177474), C22H40O12, charge 0, SMILES CCCCCCCCCC(=O)O[C@H]1[C@H](O)[C@@H](O)[C@@H](O[C@]2(CO)O[C@H](CO)[C@@H](O)[C@@H]2O)O[C@@H]1CO
- CoA (MNXM727276; chebi:57287), C21H32N7O16P3S, charge -4, SMILES CC(C)(COP(=O)([O-])OP(=O)([O-])OC[C@H]1O[C@@H](N2C=NC3=C2N=CN=C3N)[C@H](O)[C@@H]1OP(=O)([O-])[O-])[C@@H](O)C(=O)NCCC(=O)NCCS
EC numbers: 2.3.1

The same reaction in each source database:
- MetaCyc RXN18C3-27 (sucrose 4-decanoyltransferase): sucrose + decanoyl-CoA => 4-decanoylsucrose + coenzyme A
